Pathway figure: Summary and proposal of prostate differentiation from human pluripotent stem cells
Paper: Pluripotent stem cell differentiation as an emerging model to study human prostate development. Yangyang Yu, et al. Stem Cell Res Ther. 2020;11:285. PMC7364497, Fig. 3

Caption: Summary and proposal of prostate differentiation from human pluripotent stem cells. Human ESC/iPSC can respond to TGFβ signaling pathway to differentiate into definitive endoderm, from which there are two paths to generate prostate organoids: mimic the prostate development process (from definitive endoderm to hindgut stage by WNT and FGF signaling pathways, then to UGS by certain signals, and eventually to prostate organoids by AR and other signaling pathways; or direct to bladder urothelial cells by RA, and then transdifferentiate into prostate organoids
